Causal activity model. Organism: Mus musculus.

1. activity of Mxra8 [direct assay, mutant phenotype: PMID 31484075]
   is causally upstream of or within response to virus [direct assay, mutant phenotype: PMID 31484075]

2. activity of Mxra8 [mutant phenotype: PMID 31484075]
   is causally upstream of or within step 3 (neutrophil differentiation) [mutant phenotype: PMID 31484075]

3. neutrophil differentiation
   happens during: response to virus [PMID 31484075]

4. activity of Mxra8 [mutant phenotype: PMID 31484075]
   is causally upstream of or within step 5 (cytokine production) [mutant phenotype: PMID 31484075]

5. cytokine production
   happens during: response to virus [PMID 31484075]

Gene products: Mxra8

Model: Mxra8 mouse PMID:31484075